phytanoyl-CoA(4-) (Homo sapiens): relations recorded in Recon X
These relations were computed from reaction records, so a cited paper may support only one of the underlying steps.

phytanoyl-CoA(4-) is produced from coenzyme A(4-) [PMID 11591435]; phytanate [PMID 11591435].
phytanoyl-CoA(4-) is used to produce 2-hydroxyphytanoyl-CoA(4-) [PMID 8954107, 9326940]; ATP(4-); coenzyme A(4-) [PMID 10944470]; phytanate [PMID 10944470]; succinate(2-) [PMID 8954107, 9326940].
phytanoyl-CoA(4-) reacts with 2-oxoglutarate(2-) [PMID 8954107, 9326940]; Diphosphate; adenosine 5'-monophosphate.